Regulated operon: ispA
Organism: Bacillus subtilis 168
Source: DBTBS 4.1

Genes
Genes Synonyms Direction Genome position Function COG ID
ispA
- 2525789..2526679 COG0142H

Operon evidence: Genome analysis
Reference:

Promoters

Binding factor Regulation Location Absolute position Binding seq.(cis-element) Experimental evidence
DegU Positive ND ND ND Ruppen ME, et al. (1988): DB RG, protease activity
Hpr Negative ND ND ND Ruppen ME, et al. (1988): DB RG
Ipi Positive ND ND ND Shiga Y, et al. (1993): DB RG
SigA Promoter -47:+10 1387019..1387075 CAAATGGCTCTGTCCGAGCGCTTGCTTTTTTCATATAATATGAGGCAACACCCTTGA Koide Y, et al. (1986): S1

Terminator

Terminator sequence Absolute position Position from stop codon Free energy [kcal/mol] Downstream of
TTACGTAGAAAAGCCTCTTTCTCTCATGGGAAAGAGGCTTTTTGTTGTGAGAA
            >>>>>>>>>>>    <<<<<<<<<<<
1385688..1385713
1140076..1140101
-19.5
ispA
